Organism: Vibrio cholerae serotype O1 (strain ATCC 39315 / El Tor Inaba N16961)

Member: Guanylate kinase, gene gmk (VC_2708), UniProt Q9KNM4, EC 2.7.4.8
  GMP + ATP = GDP + ADP [RHEA:20780]
  dZMP + ATP = dZDP + ADP [RHEA:67640] PMID:33926955
  Location: Cytoplasm
  Function: Essential for recycling GMP and indirectly, cGMP.
  Function: (Microbial infection) Catalyzes the phosphorylation of dZMP to dZDP, when the bacterium is infected by a phage that produces the substrate for the synthesis of dZTP (2- amino-2'-deoxyadenosine 5'-triphosphate), which is then used by the phage as a DNA polymerase substrate.
  Evidence for the pathway: experimental (PMID:33926955)
Member: Nucleoside diphosphate kinase, gene ndk (VC_0756), UniProt Q9KTX4, EC 2.7.4.6
  dZDP + ATP = dZTP + ADP [RHEA:67644] PMID:33926955
  a 2'-deoxyribonucleoside 5'-diphosphate + ATP = a 2'-deoxyribonucleoside 5'-triphosphate + ADP [RHEA:44640]
  a ribonucleoside 5'-diphosphate + ATP = a ribonucleoside 5'-triphosphate + ADP [RHEA:18113]
  Cofactors: Mg(2+)
  Location: Cytoplasm
  Evidence for the pathway: experimental (PMID:33926955)

Pathway: Purine metabolism in Vibrio cholerae serotype O1 (strain ATCC 39315 / El Tor Inaba N16961).
